Reaction: 1-22:6(4Z,7Z,10Z,13Z,16Z,19Z)-2-lysophosphatidylethanolamine + (5Z,8Z,11Z,14Z,17Z)-eicosapentaenoyl-CoA = Phosphatidylethanolamine(22:6(4Z,7Z,10Z,13Z,16Z,19Z)/20:5(5Z,8Z,11Z,14Z,17Z)) + CoA
Not balanced or not checked.
Compounds:
- 1-22:6(4Z,7Z,10Z,13Z,16Z,19Z)-2-lysophosphatidylethanolamine (MNXM1091658; biggM:1agpe226)
- (5Z,8Z,11Z,14Z,17Z)-eicosapentaenoyl-CoA (MNXM1105681; chebi:73862), C41H60N7O17P3S, charge -4, SMILES CC/C=C\C/C=C\C/C=C\C/C=C\C/C=C\CCCC(=O)SCCNC(=O)CCNC(=O)[C@H](O)C(C)(C)COP(=O)([O-])OP(=O)([O-])OC[C@H]1O[C@@H](N2C=NC3=C2N=CN=C3N)[C@H](O)[C@@H]1OP(=O)([O-])[O-]
- Phosphatidylethanolamine(22:6(4Z,7Z,10Z,13Z,16Z,19Z)/20:5(5Z,8Z,11Z,14Z,17Z)) (MNXM1093920; biggM:pe226n3205n3)
- CoA (MNXM727276; chebi:57287), C21H32N7O16P3S, charge -4, SMILES CC(C)(COP(=O)([O-])OP(=O)([O-])OC[C@H]1O[C@@H](N2C=NC3=C2N=CN=C3N)[C@H](O)[C@@H]1OP(=O)([O-])[O-])[C@@H](O)C(=O)NCCC(=O)NCCS

The same reaction in each source database:
- BiGG: Coenzyme A + Phosphatidylethanolamine(22:6(4Z,7Z,10Z,13Z,16Z,19Z)/20:5(5Z,8Z,11Z,14Z,17Z)) = Timnodonyl coenzyme A + 1-22:6(4Z,7Z,10Z,13Z,16Z,19Z)-2-lysophosphatidylethanolamine

Names: 2-lysophosphatidylethanolamine O-acyl transferase (22:6(4Z,7Z,10Z,13Z,16Z,19Z)/20:5(5Z,8Z,11Z,14Z,17Z))

Source identifiers: BiGG LPEAT_DHA_EPA_sn2_c
MetaNetX MNXR159352
